Regulon: NsrR regulon
Organism: Cupriavidus taiwanensis
Source: RegPrecise 3
Regulator type: Transcription factor
Regulation mode: repressor
Size: 2 genes in 2 operons
Method: comparative genomics reconstruction; positions are relative to the first gene's start codon
Biological process: Nitrosative stress response
Effector: Nitric oxide
Regulator family: Rrf2
Regulator locus tag: RALTA_A2987
Regulog: NsrR - Ralstonia

Regulated operons:
Operon nsrR
  Site: CTTGCATCCTAGATGCATC at -40 (score 5.5)
  nsrR (RALTA_A2987): Nitrite-sensitive transcriptional repressor NsrR
Operon hmp
  Site: CATGCATATTTTCTGCATG at -40 (score 4.6)
  hmp (RALTA_A2986): Flavohemoprotein (Hemoglobin-like protein) (Flavohemoglobin) (Nitric oxide dioxygenase) (EC 1.14.12.17)
